Organism: Arabidopsis thaliana
Source: AGRIS AtRegNet

Targets (4):
- 4CL1 (AT1G51680), 4-coumarate:CoA ligase 1: direct, Taylor-Teeples et al. 2014, PMID 25533953
- C4H (AT2G30490), cinnamate-4-hydroxylase: direct, Taylor-Teeples et al. 2014, PMID 25533953
- PHB (AT2G34710), Homeobox-leucine zipper family protein / lipid-binding START domain-containing protein: direct, Taylor-Teeples et al. 2014, PMID 25533953
- HCT (AT5G48930), hydroxycinnamoyl-CoA shikimate/quinate hydroxycinnamoyl transferase: direct, Taylor-Teeples et al. 2014, PMID 25533953

Regulon: ANAC087 regulon
Regulator gene: AT5G18270, NAC domain containing protein 87
